# (S)-Piperazine-2-carboxamide
KEGG compound C19782

[Properties]
* Formula: C5H11N3O
* Exact mass: 129.0902
* Mol weight: 129.16

[Reactions]
* (S)-Piperazine-2-carboxamide + H2O <=> (S)-Piperazine-2-carboxylate + Ammonia (R09649, EC 3.5.1.101)

[Cross-references]
* PubChem: 135626249
